Relations of Homo sapiens TGM1 in HumanCyc, through Pathway Commons
Pathway Commons derived these pairs by rule from the database's reactions. Any PMIDs belong to those reactions, and may not test the pair.

TGM1 catalyses a step that follows the step catalysed by ABHD14B [PMID 10196183, 31478652]; ALOXE3 [PMID 10411887, 12881489]; PARK7 [PMID 10196183, 25416785].
TGM1 catalyses a step that precedes the step catalysed by CPS1 [PMID 6249820, 7248316, 10196183, 10411887]; GLUL [PMID 8551033, 9359847, 10196183, 10411887]; GMPR [PMID 10196183, 10411887]; GMPR2 [PMID 10196183, 10411887]; GNPDA1 [PMID 10196183, 10411887]; GNPDA2 [PMID 10196183, 10411887].